L-arginine degradation III (arginine decarboxylase/agmatinase pathway)

Source: MetaCyc pathway diagram

Processes:
1. H+ + arg <=> CO2 + agmatine
   catalysed by: arginine decarboxylase; SpeA; ADC; SpeA (needs or is activated by Mg2+ [outer membrane-bounded periplasmic space], PLP [outer membrane-bounded periplasmic space]) (inhibited by α -ethynylagmatine [outer membrane-bounded periplasmic space], α -allenylagmatine [outer membrane-bounded periplasmic space], spermidine [outer membrane-bounded periplasmic space], (E)-α-monofluoromethyldehydroarginine [outer membrane-bounded periplasmic space], α-monofluoromethylarginine [outer membrane-bounded periplasmic space], α-difluoromethylarginine [outer membrane-bounded periplasmic space], putrescine [outer membrane-bounded periplasmic space], α-monofluoromethylagmatine [outer membrane-bounded periplasmic space]); AdiA (needs or is activated by PLP) (inhibited by a ureido compound, spermidine, a guanido compound, lys, L-ornithine); pyruvoyl-dependent arginine decarboxylase (arginine decarboxylase proenzyme cleavage product α subunit, arginine decarboxylase proenzyme cleavage product β subunit)
2. H2O + agmatine => urea + putrescine
   catalysed by: agmatinase [mitochondrion]; SpeB; SpeB (needs or is activated by Mn2+) (inhibited by arg, L-ornithine, EGTA, EDTA)

Identifier: PWY0-823
